MNXR186249: reaction in the MetaNetX namespace

Reaction: ACYL-COA + sn-glycerol 3-phosphate = CoA
Not balanced or not checked.

The same reaction in each source database:
- ModelSEED rxn45349: Glycerol-3-phosphate + ACYL-COA = CoA
